Candidate Homo sapiens genes, from OCR of the figure and alias matching: GRB2, SMAD3, SMAD2, SMAD4, BAX, ATF2, ELK1, STAT3, SRC

Caption: A. Iron chelation modulates mitogen-activated protein kinase (MAPK) signaling. Activated by growth factors and cytokines, the Ras/Raf/MEK/ERK cascade regulates cell growth and proliferation through multiple downstream effectors. ERK can also inhibit canonical TGF-β signaling by phosphorylating SMAD2 at the linker region (p-SMAD2L), preventing nuclear translocation of the SMAD2/3/4 complex and subsequent tumor-suppressive effects. The JNK and p38 pathways are two parallel MAPK cascades that are also classically activated by stress stimuli and may primarily mediate pro-apoptotic processes. Iron chelation is known to modulate the activities of ASK by dissociating its complex with thioredoxin (Trx), as well as JNK, p38, ERK and p-SMAD2L (see text for more detail). B. Modulation of STAT3 signaling by iron chelators and integrated pathway crosstalk between the MAPK and AKT pathways. STAT3 signaling is classically activated by cytokine receptor interactions, e.g., IL6/JAK, but can also be induced by growth factor receptor tyrosine kinases, e.g., EGFR, and non-receptor kinases, e.g., Src and c-Abl. Evidence also exists for potential STAT3 pathway crosstalk between the ERK and AKT pathways. Iron chelation has been demonstrated to inhibit STAT3 activity, which could be mediated by chelator-mediated effects on upstream regulators of STAT3 (see text for details). Molecules that are negatively regulated by iron chelators are indicated by red boxes, and those positively regulated are indicated by green boxes. Solid boxes indicate direct evidence for modulation by iron chelators, while dashed boxes indicate potential indirect modulation, e.g., through chelator-mediated up-regulation of NDRG1. Dashed arrows indicate interactions that remain to be fully characterized (see text for details).
Paper: Targeting cancer by binding iron: Dissecting cellular signaling pathways. Goldie Y.L. Lui, et al. Oncotarget. 2015 Aug 7;6(22):18748-18779. PMC4662454, Figure 4
Pathway figure: Targeting cancer by binding iron: Dissecting cellular signaling pathways
